Tritriacontane (cpd05305) in ModelSEED biochemistry

formula C33H68, charge 0, mass 464.0; SMILES CCCCCCCCCCCCCCCCCCCCCCCCCCCCCCCCC; InChIKey SUJUOAZFECLBOA-UHFFFAOYSA-N

Synonyms: n-tritriacontane

KEGG C08393; MetaCyc CPD-7950

Formed in:
- H+ + tetratriacontanal <=> CO + Tritriacontane (rxn28935)
Consumed in:
- Tritriacontane => 1-tritriacontanol (rxn37839)